Relations of Homo sapiens HMHB1 in Comparative Toxicogenomics Database, through Pathway Commons
This database curates links between chemicals and genes. Its gene-to-gene pairs are inferred by rule, often only because both genes are linked to the same chemical, so the cited papers may not show a direct effect.

HMHB1 is affected by CGP 52608 [PMID 28238834]; benzo[a]pyrene [PMID 27901495]; propanal [PMID 26079696]; valproic acid [PMID 29154799].
HMHB1 is in a complex with RORA.